AMP biosynthesis via salvage pathway in Xanthomonas oryzae pv. oryzae (strain MAFF 311018)

Class: Purine metabolism

Sub-pathway: AMP from ADP
Step 1 of 1: Adenylate kinase, gene adk (XOO0879), UniProt Q2P743, EC 2.7.4.3
  AMP + ATP = 2 ADP [RHEA:12973]
  Location: Cytoplasm
  Evidence for the pathway: by sequence model

Sub-pathway: AMP from adenine
Step 1 of 1: Adenine phosphoribosyltransferase, gene apt (XOO2562), UniProt Q2P2B0, EC 2.4.2.7
  AMP + diphosphate = 5-phospho-alpha-D-ribose 1-diphosphate + adenine [RHEA:16609]
  Location: Cytoplasm
  Evidence for the pathway: by sequence model
